An enzyme

## Reaction
* n CDP-ribitol + 4-O-[1-D-ribitylphospho-(2R)-1-glycerophospho]-N-acetyl-beta-D-mannosaminyl-(1->4)-N-acetyl-alpha-D-glucosaminyl-diphospho-ditrans,octacis-undecaprenol = n CMP + 4-O-[(1-D-ribitylphospho)n-(1-D-ribitylphospho)-(2R)-1-glycerophospho]-N-acetyl-beta-D-mannosaminyl-(1->4)-N-acetyl-alpha-D-glucosaminyl-diphospho-ditrans,octacis-undecaprenol

## Reactions in KEGG
* n CDP-ribitol + 4-O-[1-D-Ribitylphospho-(2R)-1-glycerophospho]-N-acetyl-beta-D-mannosaminyl-(1->4)-N-acetyl-alpha-D-glucosaminyl-diphospho-ditrans,octacis-undecaprenol <=> n CMP + 4-O-[(1-D-Ribitylphospho)n-(1-D-ribitylphospho)-(2R)-1-glycerophospho]-N-acetyl-beta-D-mannosaminyl-(1->4)-N-acetyl-alpha-D-glucosaminyl-diphospho-ditrans,octacis-undecaprenol (R11614)
* n CDP-ribitol + Und-PP-GlcNAc-ManNAc-GroP-RboP <=> n CMP + PolyRboP-WTA (R12865)

## Substrates
* CDP-ribitol; 4-O-[1-D-ribitylphospho-(2R)-1-glycerophospho]-N-acetyl-beta-D-mannosaminyl-(1->4)-N-acetyl-alpha-D-glucosaminyl-diphospho-ditrans,octacis-undecaprenol

## Products
* CMP; 4-O-[(1-D-ribitylphospho)n-(1-D-ribitylphospho)-(2R)-1-glycerophospho]-N-acetyl-beta-D-mannosaminyl-(1->4)-N-acetyl-alpha-D-glucosaminyl-diphospho-ditrans,octacis-undecaprenol

## Pathways
* Teichoic acid biosynthesis (map00552)

Name of this enzyme: teichoic acid ribitol-phosphate polymerase
EC 2.7.8.47
Class: Transferases > Transferring phosphorus-containing groups > Transferases for other substituted phosphate groups
Systematic name: CDP-ribitol:4-O-[1-D-ribitylphospho-(2R)-1-glycerophospho]-N-acetyl-beta-D-mannosaminyl-(1->4)-N-acetyl-alpha-D-glucosaminyl-diphospho-ditrans,octacis-undecaprenol ribitolphosphotransferase
Also called: Tar polymerase (ambiguous); tarL (gene name) (ambiguous)

## Comment
* Involved in the biosynthesis of teichoic acid linkage units in the cell wall of Bacillus subtilis W23. This enzyme adds the 25-35 ribitol units to the linker molecule.

## Orthologs
* CDP-ribitol ribitolphosphotransferase / teichoic acid ribitol-phosphate polymerase (tarL, K18704)

## History
* EC 2.7.8.47 created 2017

## References
* Brown S et al. Staphylococcus aureus and Bacillus subtilis W23 make polyribitol wall teichoic acids using different enzymatic pathways. Chem Biol 17:1101-10 (2010) PMID:21035733
